Epithelial to mesenchymal transition in colorectal cancer
Homo sapiens pathway, WikiPathways WP4239
Classified as: colorectal cancer; disease of cellular proliferation; cancer pathway; colon epithelial cell

Epithelial to mesenchymal transition (EMT) is a process during which cells lose their epithelial characteristics, and gain mesenchymal properties, such as increased motility. In colorectal cancer (CRC), EMT is associated with an invasive or metastatic phenotype. During EMT, tumor cells undergo tight junction dissolution, disruption of apical–basal polarity, and reorganization of the cytoskeletal architecture, which enable cells to develop an invasive phenotype. In cancer cells, EMT is abnormally regulated by extracellular stimuli derived from the tumor microenvironment, including growth factors and inflammatory cytokines, along with intra-tumoral physical stresses such as hypoxia. Therefore, EMT programming allows tumor cells to adapt to the constant changes of the human tumor microenvironment, and thus to successfully metastasize. This pathway summarizes the major signaling pathways and inducers that promote EMT in CRC. 
A set of core transcription factors regulate EMT: SNAIL family of zinc-finger transcription factors SNAIL/SLUG; the zinc finger E-box binding homeobox (ZEB) family of transcription factors ZEB1/ZEB2, and the TWIST family of basic helix-loop-helix (bHLH) transcription factors TWIST1/TWIST2. 
(Adapted from Vu et al.) Phosphorylation sites were added based on information from PhosphoSitePlus (R).

Proteins on this pathway have targeted assays available via the CPTAC Assay Portal.

How the pathway is wired:
- (WNT16, WNT1, WNT4, WNT2, WNT3, WNT5A, WNT6, WNT7A, WNT7B, WNT8A, WNT8B, WNT10B, WNT11, WNT2B, WNT9A, WNT9B, WNT10A, WNT5B, WNT3A) binds (FZD10, FZD2, FZD5, FZD3, FZD1, FZD4, FZD6, FZD7, FZD8, FZD9, LRP5, LRP6)
- (FZD10, FZD2, FZD5, FZD3, FZD1, FZD4, FZD6, FZD7, FZD8, FZD9, LRP5, LRP6) inhibits GSK3B {P at Ser9} [colorectal epithelial cell] (dashed line)
- GSK3B {P at Ser9} [colorectal epithelial cell] inhibits CTNNB1 [colorectal epithelial cell]
- CTNNB1 [colorectal epithelial cell] is converted to SNAI1 [nucelus] (PMID 29258163)
- SNAI1 [nucelus] modifies SNAI1 {P at Ser11} [colorectal epithelial cell] (catalysed by PKD1 [nucelus])
- SNAI1 [nucelus] leads to SNAI1 {P at Ser96} [nucelus] (catalysed by GSK3B {P at Ser9} [colorectal epithelial cell])
- SNAI1 [nucelus] -> (TWIST1 {P at Ser68}, TWIST2 {P}) (transcription/translation) (PMID 29258163, 24556840)
- SNAI1 [nucelus] -> SNAI2 [nucelus] (transcription/translation) (PMID 29258163)
- SNAI1 [nucelus] -> ZEB2 [nucelus] (transcription/translation) (PMID 29258163)
- SNAI1 [nucelus] modifies SNAI1 {P at Ser246, P at Thr203} [nucelus] (catalysed by (PAK1, LATS2))
- SNAI1 [nucelus] -> ZEB1 [nucelus] (transcription/translation) (PMID 29258163)
- SNAI1 [nucelus] inhibits (Cytokeratins, CDH1, Claudins, DSP, PKP1, PKP2, CRB3, MPP5 (PALS1), OCLN) (PMID 29258163)
- SNAI1 [nucelus] -> (Collagen, CDH2, FN1, VTN, MMP15, MMP2, MMP9, ID1, ID2) (transcription/translation)
- SNAI1 {P at Ser96} [nucelus] is converted to SNAI1 {P at Ser96} [colorectal epithelial cell]
- SNAI1 {P at Ser96} [nucelus] leads to SNAI1 [nucelus] (catalysed by CTDSP1 [nucelus])
- SNAI1 {P at Ser96} [colorectal epithelial cell] modifies SNAI1 {P, P at Ser96} [colorectal epithelial cell] (catalysed by GSK3B {P at Ser9} [colorectal epithelial cell])
- SNAI1 {P, P at Ser96} [colorectal epithelial cell] is converted to Ubiquitin-mediated degradation [colorectal epithelial cell]
- (TWIST1 {P at Ser68}, TWIST2 {P}) inhibits (JUP, CDH1, Claudins, OCLN, DSP)
- (TWIST1 {P at Ser68}, TWIST2 {P}) -> (CDH2, FN1, VTN, SPARC, ITGA5) (transcription/translation)
- (JUP, CDH1, Claudins, OCLN, DSP) leads to Epithelial-Mesenchymal Transition [nucelus] (dashed line)
- (CDH2, FN1, VTN, SPARC, ITGA5) leads to Epithelial-Mesenchymal Transition [nucelus] (dashed line)
- SNAI2 [nucelus] is converted to Ubiquitin-mediated degradation [colorectal epithelial cell] (promoted by TP53 [nucelus])
- SNAI2 [nucelus] -> ZEB2 [nucelus] (transcription/translation) (PMID 29258163)
- SNAI2 [nucelus] -> ZEB1 [nucelus] (transcription/translation) (PMID 29258163)
- SNAI2 [nucelus] inhibits CDH1 [nucelus]
- ZEB2 [nucelus] modifies ZEB2 {Sumo} [nucelus] (catalysed by (SUZ12, RBBP4, EED, EZH2))
- ZEB2 [nucelus] inhibits (CDH1, PKP1, PKP2, CRB3, TJP1) (PMID 23856032)
- ZEB2 {Sumo} [nucelus] leads to ZEB2 {Sumo} [colorectal epithelial cell]
- (CDH1, PKP1, PKP2, CRB3, TJP1) leads to Epithelial-Mesenchymal Transition [nucelus] (dashed line)
- ZEB1 [nucelus] inhibits (CDH1, PKP1, PKP2, CRB3, TJP1)
- ZEB1 [nucelus] -> (MMPs, CDH2, VTN) (transcription/translation)
- (MMPs, CDH2, VTN) leads to Epithelial-Mesenchymal Transition [nucelus] (dashed line)
- (Cytokeratins, CDH1, Claudins, DSP, PKP1, PKP2, CRB3, MPP5 (PALS1), OCLN) leads to Epithelial-Mesenchymal Transition [nucelus] (dashed line)
- (Collagen, CDH2, FN1, VTN, MMP15, MMP2, MMP9, ID1, ID2) leads to Epithelial-Mesenchymal Transition [nucelus] (dashed line)
- (TGFB1, TGFB2, TGFB3) binds (TGFBR1, TGFBR2)
- (TGFBR1, TGFBR2) is converted to SHC1 [colorectal epithelial cell]
- (TGFBR1, TGFBR2) leads to (SMAD4, SMAD2, SMAD3)
- (TGFBR1, TGFBR2) is converted to TRAF6 [colorectal epithelial cell]
- SHC1 [colorectal epithelial cell] leads to GRB2:SOS1:SOS2 complex
- GRB2:SOS1:SOS2 complex leads to (HRAS, KRAS)
- (HRAS, KRAS) is converted to (PIK3CA, PIK3CB, PIK3CD, PIK3R1, PIK3R2, PIK3R3)
- (HRAS, KRAS) modifies RAF1 [colorectal epithelial cell]
- (PIK3CA, PIK3CB, PIK3CD, PIK3R1, PIK3R2, PIK3R3) is converted to (AKT1, AKT2, AKT3)
- (AKT1, AKT2, AKT3) inhibits GSK3B {P at Ser9} [colorectal epithelial cell]
- RAF1 [colorectal epithelial cell] modifies (MAP2K1, MAP2K2)
- (MAP2K1, MAP2K2) modifies (MAPK3, MAPK1)
- TRAF6 [colorectal epithelial cell] leads to NR2C2 [colorectal epithelial cell]
- NR2C2 [colorectal epithelial cell] leads to (MAP2K3, MAP2K6)
- NR2C2 [colorectal epithelial cell] leads to MAP2K4 [colorectal epithelial cell]
- (MAP2K3, MAP2K6) modifies (MAPK14, MAPK11, MAPK13, MAPK12)
- MAP2K4 [colorectal epithelial cell] modifies MAPK8 [colorectal epithelial cell]
- TGFB1 binds NRP2 (PMID 29258163)
- NRP2 leads to TGFBR1
- (JAG1, JAG2, DLL1, DLL3, DLL4, DLK1, CDKL2) binds (NOTCH1, NOTCH2, NOTCH3, NOTCH4)
- (NOTCH1, NOTCH2, NOTCH3, NOTCH4) leads to RBPJ [nucelus] (dashed line; PMID 25656897)
- RBPJ [nucelus] -> (TWIST1 {P at Ser68}, TWIST2 {P}) (transcription/translation)
- RBPJ [nucelus] -> ZEB2 [nucelus] (transcription/translation)
- RBPJ [nucelus] -> ZEB1 [nucelus] (transcription/translation)
- GDF15 binds (TGFBR1, TGFBR2) (PMID 29258163)
- Hypoxia leads to HIF1A [colorectal epithelial cell]
- HIF1A [colorectal epithelial cell] leads to ZEB1 [nucelus] (PMID 29258163)
- TMPRSS4 leads to ZEB2 [nucelus] (PMID 29258163)
- Tyrosine kinase receptors is converted to (HRAS, KRAS)
- SMAD4 [colorectal epithelial cell] leads to SNAI1 [nucelus] (dashed line)
- (Ca²⁺, PDCD6) leads to RAF1 [colorectal epithelial cell] (PMID 32746883)
- (TWIST1, TWIST2) leads to Degradation [colorectal epithelial cell]
- (TWIST1, TWIST2) modifies (TWIST1 {P at Ser68}, TWIST2 {P}) (catalysed by (MAPK14, MAPK11, MAPK13, MAPK12), MAPK8 [colorectal epithelial cell], (MAPK3, MAPK1))
- (TWIST1 {P at Ser68}, TWIST2 {P}) leads to (TWIST1 {P at Ser68}, TWIST2 {P})
- FOXC2 [nucelus] leads to (AKT1, AKT2, AKT3) (dashed line; PMID 26269761)
- MEF2D [nucelus] -> ZEB1 [nucelus] (transcription/translation) (PMID 29258163)
- PROX1 [nucelus] leads to pre-miR-9-2 (MIR9-2) [nucelus] (PMID 23045246)
- pre-miR-9-2 (MIR9-2) [nucelus] inhibits CDH1 [nucelus]
- FOXM1 [nucelus] leads to ZEB2 [nucelus] (PMID 23856032)
- FOXM1 [nucelus] leads to ZEB1 [nucelus]
- FOXQ1 [nucelus] leads to TWIST1 {P at Ser68} [nucelus] (PMID 23723077)
- FOXQ1 [nucelus] inhibits CDH1 [nucelus] (PMID 21285253)

Also drawn, without a connecting line: TGFb and Ras/MAPK; Other effectors (FMNL2, TUSC3, EIF5A2, STRAP, NUBPL); Claudins (CLDN1, CLDN2, CLDN3, CLDN4, CLDN5, CLDN6, CLDN7, CLDN8, CLDN9, CLDN10, CLDN11, CLDN12, CLDN14, CLDN15, CLDN16, CLDN17, CLDN18, CLDN19, CLDN20, CLDN22, CLDN23, CLDN24); Collagens (COL4A1, COL4A2, COL4A3, COL4A4, COL4A5, COL4A6)

Members (161): MAP2K1, FMNL2, TWIST1, PROX1, SMAD4, GSK3B, GDF15, PIK3CA, TMPRSS4, RAF1, FOXQ1, TGFBR1, JAG1, TUSC3, CTNNB1, RBPJ, EIF5A2, STRAP, MAPK3, FZD10, MIR9-2, NUBPL, WNT16, NOTCH1, AKT1, CDH1, HRAS, CLDN1, TP53, PDCD6, COL4A1, MEF2D, JUP, TGFB1, NRP2, TRAF6, NR2C2, MAP2K3, MAP2K6, MAP2K4, MAPK14, MAPK8, SHC1, GRB2, SOS1, SOS2, KRAS, MAP2K2, MAPK1, AKT2, AKT3, SNAI1, SNAI2, NOTCH2, NOTCH3, NOTCH4, HIF1A, JAG2, DLL1, DLL3, DLL4, DLK1, CDKL2, TWIST2, CDH2, ZEB2, FOXC2, FOXM1, FN1, CTDSP1, PKD1, PAK1, LATS2, SUZ12, RBBP4, EED, EZH2, ZEB1, TGFBR2, TGFB2, TGFB3, MAPK11, MAPK13, MAPK12, SMAD2, SMAD3, DSP, PKP1, PKP2, CRB3, PALS1, VTN, MMP15, MMP2, MMP9, ID1, ID2, OCLN, SPARC, ITGA5, TJP1, CLDN2, CLDN3, CLDN4, CLDN5, CLDN6, CLDN7, CLDN8, CLDN9, CLDN10, CLDN11, CLDN12, CLDN14, CLDN15, CLDN16, CLDN17, CLDN18, CLDN19, CLDN20, CLDN22, CLDN23, CLDN24, COL4A2, COL4A3, COL4A4, COL4A5, COL4A6, WNT1, WNT4, WNT2, WNT3, WNT5A, WNT6, WNT7A, WNT7B, WNT8A, WNT8B, WNT10B, WNT11, WNT2B, WNT9A, WNT9B, WNT10A, WNT5B, WNT3A, FZD2, FZD5, FZD3, FZD1, FZD4, FZD6, FZD7, FZD8, FZD9, LRP5, LRP6, PIK3CB, PIK3CD, PIK3R1, PIK3R2, PIK3R3

Compounds: Ca²⁺ (CHEBI:29108)

Diagram labels: Colorectal epithelial cell; Nucelus
Literature for components:
- SMAD4: PMID 14715079, 10479724, 12821112, 8898652
- KRAS: PMID 18316791, 19679400
References:
- Abba M et al. (2013) Unraveling the role of FOXQ1 in colorectal cancer metastasis. Mol Cancer Res. PMID 23723077
- Wang X et al. (2020) PDCD6 cooperates with C-Raf to facilitate colorectal cancer progression via Raf/MEK/ERK activation. J Exp Clin Cancer Res. PMID 32746883
- Takagi Y et al. (1996) Somatic alterations of the DPC4 gene in human colorectal cancers in vivo. Gastroenterology. PMID 8898652
- Zhang H et al. (2011) Forkhead transcription factor foxq1 promotes epithelial-mesenchymal transition and breast cancer metastasis. Cancer Res. PMID 21285253
- Amado RG et al. (2008) Wild-type KRAS is required for panitumumab efficacy in patients with metastatic colorectal cancer. J Clin Oncol. PMID 18316791
- De Bosscher K et al. (2004) Molecular and functional consequences of Smad4 C-terminal missense mutations in colorectal tumour cells. Biochem J. PMID 14715079
- Vu T et al. (2017) Regulation of EMT in Colorectal Cancer: A Culprit in Metastasis. Cancers (Basel). PMID 29258163
- Lu MH et al. (2012) Prospero homeobox 1 promotes epithelial-mesenchymal transition in colon cancer cells by inhibiting E-cadherin via miR-9. Clin Cancer Res. PMID 23045246
- Koyama M et al. (1999) Inactivation of both alleles of the DPC4/SMAD4 gene in advanced colorectal cancers: identification of seven novel somatic mutations in tumors from Japanese patients. Mutat Res. PMID 10479724
- Kranenburg O (2015) Prometastatic NOTCH Signaling in Colon Cancer. Cancer Discov. PMID 25656897
- Neumann J et al. (2009) Frequency and type of KRAS mutations in routine diagnostic analysis of metastatic colorectal cancer. Pathol Res Pract. PMID 19679400
- Lamouille S et al. (2014) Molecular mechanisms of epithelial-mesenchymal transition. Nat Rev Mol Cell Biol. PMID 24556840
- Hornbeck PV et al. (2015) PhosphoSitePlus, 2014: mutations, PTMs and recalibrations. Nucleic Acids Res. PMID 25514926
- Yang C et al. (2013) FOXM1 promotes the epithelial to mesenchymal transition by stimulating the transcription of Slug in human breast cancer. Cancer Lett. PMID 23856032
- Miyaki M et al. (2003) Role of Smad4 (DPC4) inactivation in human cancer. Biochem Biophys Res Commun. PMID 12821112
- Li Q et al. (2015) Overexpression of forkhead Box C2 promotes tumor metastasis and indicates poor prognosis in colon cancer via regulating epithelial-mesenchymal transition. Am J Cancer Res. PMID 26269761